Reaction class: C1a-C6a:*+*-O6a+O6a:C1y-C1y
KEGG reaction class RC03537 (atom-type changes at the reaction centre, the different atoms and the matched atoms)

Substrate-product pairs
* 4alpha-Methylzymosterol / 4alpha-Carboxy-5alpha-cholesta-8,24-dien-3beta-ol
* 24-Methylenelophenol / 3beta-Hydroxyergosta-7,24(24(1))-dien-4alpha-carboxylate
* 24-Ethylidenelophenol / 4alpha-Carboxy-stigmasta-7,24(24(1))-dien-3beta-ol

Reactions
* 24-Methylenelophenol + 6 Ferrocytochrome b5 + 3 Oxygen + 6 H+ <=> 3beta-Hydroxyergosta-7,24(24(1))-dien-4alpha-carboxylate + 6 Ferricytochrome b5 + 4 H2O (R12378)
* 24-Ethylidenelophenol + 6 Ferrocytochrome b5 + 3 Oxygen + 6 H+ <=> 4alpha-Carboxy-stigmasta-7,24(24(1))-dien-3beta-ol + 6 Ferricytochrome b5 + 4 H2O (R12379)
* 4alpha-Methylzymosterol + 6 Ferrocytochrome b5 + 3 Oxygen + 6 H+ <=> 4alpha-Carboxy-5alpha-cholesta-8,24-dien-3beta-ol + 6 Ferricytochrome b5 + 4 H2O (R12403)

Pathways
* Steroid biosynthesis (rn00100)
* Metabolic pathways (rn01100)
* Biosynthesis of secondary metabolites (rn01110)

Orthologs
* methylsterol monooxygenase [EC:1.14.18.9] (K07750)
* plant 4alpha-monomethylsterol monooxygenase [EC:1.14.18.11] (K14424)
